PU.1 inhibition attenuates atrial fibrosis and atrial fibrillation vulnerability induced by angiotensin‐II by reducing TGF‐B1/Smads pathway activation
PU.1 inhibition attenuates atrial fibrosis and atrial fibrillation vulnerability induced by angiotensin‐II by reducing TGF‐β1/Smads pathway activation. Juan Hu, et al. J Cell Mol Med. 2021 Jul;25(14):6746-6759. PMC8278085, F7

Summary of the roles of PU.1 in atrial fibrosis and vulnerability to atrial fibrillation induced by angiotensin‐II in mice. PU.1 inhibition attenuates atrial fibrosis and vulnerability to atrial fibrillation induced by angiotensin‐II in mice by reducing TGF‐β1/Smads signalling pathway activation. MI: myocardial infarction

Text mining of the figure suggests these Homo sapiens genes: SMAD2, SMAD3, EDA, DDR2
Text mining of the figure suggests these Mus musculus genes: Smad2, Smad3, Eda, Ddr2, Smad4
